churc1 (ZFIN:ZDB-GENE-041001-150)
Organism: Danio rerio
Type: Gene Ontology causal activity model

Annotated activities:
- churc1 acts causally upstream of or within regulation of cell migration [mutant phenotype: PMID 17980025]
- churc1 acts causally upstream of or within negative regulation of cell migration [mutant phenotype: PMID 23443939]
- churc1 acts causally upstream of or within regulation of mesodermal cell fate specification [mutant phenotype: PMID 17980025]
- churc1 acts causally upstream of or within fibroblast growth factor receptor signaling pathway (part of somitogenesis) [mutant phenotype: PMID 20034103]
- churc1 acts causally upstream of or within negative regulation of fibroblast growth factor receptor signaling pathway [mutant phenotype: PMID 20034103]
- churc1 acts causally upstream of or within cell migration involved in gastrulation [mutant phenotype: PMID 17980025]